Pathway figure: TLR signaling and the role of epithelium in corneal innate defense
Paper: Toll-like Receptors and the Eye. Fu-Shin X. Yu, et al. Invest Ophthalmol Vis Sci. ;47(4):1255-1263. PMC2666381, Figure 1
Possible Homo sapiens genes, matched automatically to the figure's text: TLR5, LTA, TLR4, MAL, MYD88, IRAK4, TLR9, TLR7, TLR8, TRAF6, TLR3, IK, IRF3, IRF7, ICAM1

Caption: TLR signaling and the role of epithelium in corneal innate defense. When cells are exposed to pathogens, TLRs such as TLR2, -4, and -5 at the cell surface recognize PAMPs such as lipoproteins, LPS, and flagellin, respectively. In contrast, nucleic acids released from damaged infected tissues or cells or captured from multiplying bacteria or viruses are brought to and recognized by TLRs (TLR3, -7, -8, and -9) in endosomes. TLR–ligand interaction triggers the activation of TLR signaling pathways in an MyD88-dependent or MyD88-independent manner. The MyD88-dependent pathway (all TLRs except TLR3) utilizes MyD88, Mal (for TLR2 and -4) as adaptors and transduces signal through IRAK1, IRAK4, and TRAF6, leading to the activation of NF-κB, p38, and JNK pathways and the production of proinflammatory cytokines and antimicrobial peptides. In contrast, the MyD88-independent pathway uses TRIF as an adaptor and transduces signal through TBK1 and RIF3/7, leading to the expression of IFNs and the IFN-induced genes.
